Pathway figure: A schematic pathway for one mechanisms of cisplatin-induced ototoxicity involves TRPV1 activation by cisplatin leads to NOX3-dependent generation of ROS to trigger STAT1 activation
Paper: An integrated view of cisplatin-induced nephrotoxicity and ototoxicity. Takatoshi Karasawa, et al. Toxicol Lett. ;237(3):219-227. PMC4516600, F4
Possible Homo sapiens genes, matched automatically to the figure's text: TRPV1, NOX3, STAT1
Possible Mus musculus genes, matched automatically to the figure's text: Trpv1, Nox3, Stat1

Caption: A schematic pathway for one mechanisms of cisplatin-induced ototoxicity involves TRPV1 activation by cisplatin leads to NOX3-dependent generation of ROS to trigger STAT1 activation. STAT1 promotes an intracellular inflammatory response and p53 activation, resulting in cell death, adapted from , .
